Inhibition, Chitobiase leads to Decrease, Digestion of old cuticle
Key event relationship 2172, AOP-Wiki
Upstream event: Inhibition, Chitobiase
Downstream event: Decrease, Digestion of old cuticle

Part of:
- Chitobiase inhibition leading to mortality (AOP 359)